Automatic matches of the figure's words to Homo sapiens gene names (unchecked): AGTR2, GDF2, FUT1, VEGFD, VEGFB, PGF, VEGFA, VEGFC, SGCB, PDE1A, PDE2A, PDE4A, PDE4D, PDE8A, PDE6B, PDE8B, PDE1C, PDE3A, PDE3B, PDE4B, PDE4C, PDE6A, PDE6C, PDE7A, PDE9A, PDE1B, PDE10A, PDE7B, PDE11A, TH

Caption: Liver disease follows a common pathway of progression which results in fibrogenesis that is both preceded and driven by LSEC capillarisation and dysfunction. This figure summarises the common disease pathways discussed in this review, highlighting various approaches for potential therapeutic intervention. These include: (1) molecules which maintain LSEC homeostasis, such as BMP9, statins and phosphodiesterase inhibitors; (2) anti-angiogenics which are also anti-inflammatory and anti-fibrotic, such as L1-10, AT-II inhibition and sorafenib; (3) anti-fibrotics, including anti-VAP1 and Hh inhibition; (4) and targets involved in leukocyte recruitment. LSEC, liver sinusoidal endothelial cells; HCC, hepatocellular carcinoma; BMP9, bone morphogenic protein 9; VEGF, vascular endothelial growth factor; NO, nitric oxide; sGC, soluble guanylate cyclase; PDE, phosphodiesterase; AT-II, angiotensin II; VAP-1, vascular adhesion protein 1; Hh, hedgehog; HSC, hepatic stellate cell.
Paper: The Role of Sinusoidal Endothelial Cells in the Axis of Inflammation and Cancer Within the Liver. Alex L. Wilkinson, et al. Front Physiol. 2020;11:990. PMC7485256, F5
Pathway figure: Liver disease follows a common pathway of progression which results in fibrogenesis that is both preceded and driven by LSEC capillarisation and dysfunction
